References for The Ly-6 Neurotoxin-like Protein1 Precursor (Lynx1) Family (TC 8.A.31)

Ibanez-Tallon I., J.M. Miwa, H.L. Wang, N.C. Adams, G.W. Crabtree, S.M. Sine SM, N. Heintz. (2002). Novel modulation of neuronal nicotinic acetylcholine receptors by association with the endogenous prototoxin lynx1. Neuron. 33:893-903.
Luo, C.W., H.J. Lin, and Y.H. Chen. (2001). A novel heat-labile phospholipid-binding protein, SVS VII, in mouse seminal vesicle as a sperm motility enhancer. J. Biol. Chem. 276: 6913-6921.
Lyukmanova, E.N., M.A. Shulepko, D. Kudryavtsev, M.L. Bychkov, D.S. Kulbatskii, I.E. Kasheverov, M.V. Astapova, A.V. Feofanov, M.S. Thomsen, J.D. Mikkelsen, Z.O. Shenkarev, V.I. Tsetlin, D.A. Dolgikh, and M.P. Kirpichnikov. (2016). Human Secreted Ly-6/uPAR Related Protein-1 (SLURP-1) Is a Selective Allosteric Antagonist of α7 Nicotinic Acetylcholine Receptor. PLoS One 11: e0149733.
Lyukmanova, E.N., Z.O. Shenkarev, M.A. Shulepko, K.S. Mineev, D. D'Hoedt, I.E. Kasheverov, S.Y. Filkin, A.P. Krivolapova, H. Janickova, V. Dolezal, D.A. Dolgikh, A.S. Arseniev, D. Bertrand, V.I. Tsetlin, and M.P. Kirpichnikov. (2011). NMR structure and action on nicotinic acetylcholine receptors of water-soluble domain of human LYNX1. J. Biol. Chem. 286: 10618-10627.